Brain development enabled by rps4x Drer
GO-CAM causal activity model. Organism: Danio rerio.
Gene products: rps4x

Activities:
1. activity of rps4x [PMID 42031741]
   is causally upstream of or within brain development [PMID 42031741]